PPP2R1A (Homo sapiens): relations recorded in HumanCyc
The pairs below are inferred automatically from reactions and complexes. Any citations are for those, not for the pair itself.

PPP2R1A catalyses a step that precedes the step catalysed by GALNT1 [PMID 7592619, 8690719]; GALNT10; GALNT11; GALNT12; GALNT13; GALNT14; GALNT15; GALNT16; GALNT17; GALNT18; GALNT2; GALNT3; GALNT4; GALNT5; GALNT6; GALNT7; GALNT8; GALNT9; GALNTL6; OGT [PMID 2137449]; SELENOO [PMID 30270044].
PPP2R1A is affected by glutathione disulfide(2-) [PMID 12054646].
PPP2R1A is in a complex with PPP2CA [PMID 10681496, 11588171, 12370081, 12506124, 15761952, 18782753]; PPP2R5C.